EC 2.1.1.279: trans-anol O-methyltransferase

Reaction catalysed:
- (E)-anol + S-adenosyl-L-methionine = (E)-anethole + S-adenosyl-L-homocysteine + H(+)
- (E)-isoeugenol + S-adenosyl-L-methionine = (E)-isomethyleugenol + S-adenosyl-L-homocysteine + H(+)
Other names: T-anol O-methyltransferase
Comments:
- The enzyme from anise (Pimpinella anisum) is highly specific for substrates in which the double bond in the propenyl side chain is located between C7 and C8, and, in contrast to EC 2.1.1.146, does not have activity with eugenol or chavicol.
Class: Transferases (EC 2.-.-.-) > Transferring one-carbon groups (EC 2.1.-.-) > Methyltransferases (EC 2.1.1.-)
Rhea reactions: (E)-isoeugenol + S-adenosyl-L-methionine = (E)-isomethyleugenol + S-adenosyl-L-homocysteine + H(+) (RHEA:17081); (E)-anol + S-adenosyl-L-methionine = (E)-anethole + S-adenosyl-L-homocysteine + H(+) (RHEA:36247)
Pathways recorded on its proteins:
- Aromatic compound metabolism; phenylpropanoid biosynthesis (2)

Swiss-Prot proteins (2 in 2 organisms):
- Acorus calamus (Sweet flag): OMT1 (A0A5A4PXL6)
- Pimpinella anisum (Anise) (Anisum vulgare): AIMT1 (B8RCD3)
